(R)-pantothenate biosynthesis in Syntrophus aciditrophicus (strain SB)

Class: Cofactor biosynthesis

Sub-pathway: (R)-pantoate from 3-methyl-2-oxobutanoate
Step 1 of 2: 3-methyl-2-oxobutanoate hydroxymethyltransferase, gene panB (SYNAS_15230), UniProt Q2LTJ5, EC 2.1.2.11
  (6R)-5,10-methylene-5,6,7,8-tetrahydrofolate + 3-methyl-2-oxobutanoate + H2O = 2-dehydropantoate + (6S)-5,6,7,8-tetrahydrofolate [RHEA:11824]
  Cofactors: Mg(2+)
  Location: Cytoplasm
  Evidence for the pathway: by sequence model

Sub-pathway: beta-alanine from L-aspartate
Step 1 of 1: Aspartate 1-decarboxylase, gene panD (SYNAS_12360), UniProt Q2LSQ4, EC 4.1.1.11
  L-aspartate + H(+) = beta-alanine + CO2 [RHEA:19497]
  Cofactors: pyruvate
  Location: Cytoplasm
  Function: Catalyzes the pyruvoyl-dependent decarboxylation of aspartate to produce beta-alanine.
  Evidence for the pathway: by sequence model

Sub-pathway: (R)-pantothenate from (R)-pantoate and beta-alanine
Step 1 of 1: Pantothenate synthetase, gene panC (SYNAS_12350), UniProt Q2LSQ5, EC 6.3.2.1
  (R)-pantoate + beta-alanine + ATP = (R)-pantothenate + AMP + diphosphate + H(+) [RHEA:10912]
  Location: Cytoplasm
  Evidence for the pathway: by sequence model
